Organism: Helicobacter pylori (strain P12)

Sub-pathway: D-glyceraldehyde 3-phosphate and acetaldehyde from 2-deoxy-alpha-D-ribose 1-phosphate
Step 1 of 2: Phosphopentomutase, gene deoB (HPP12_1144), UniProt B6JN18, EC 5.4.2.7
  2-deoxy-alpha-D-ribose 1-phosphate = 2-deoxy-D-ribose 5-phosphate [RHEA:27658]
  alpha-D-ribose 1-phosphate = D-ribose 5-phosphate [RHEA:18793]
  Cofactors: Mn(2+)
  Location: Cytoplasm
  Evidence for the pathway: by sequence model

Pathway: 2-deoxy-D-ribose 1-phosphate degradation (carbohydrate degradation) in Helicobacter pylori (strain P12).
